Lipopolysaccharides (part 26 of 46)
Homo sapiens, Comparative Toxicogenomics Database, MeSH D008070

- Quercetin inhibits the reaction [Lipopolysaccharides results in increased expression of MMP13 protein] (PMID 34791735)
- Quercetin inhibits the reaction [NLRP3 protein promotes the reaction [Lipopolysaccharides results in increased expression of MMP13 protein]] (PMID 34791735)
- Quercetin promotes the reaction [Acetylcysteine inhibits the reaction [Lipopolysaccharides results in increased expression of MMP13 protein]] (PMID 34791735)
- [S-(1,2-dichlorovinyl)cysteine affects the susceptibility to Lipopolysaccharides] which results in increased expression of MMP13 mRNA (PMID 35811015)
- [Lipopolysaccharides co-treated with Adenosine Triphosphate] results in increased expression of MMP2 mRNA (PMID 36847822)
- Lipopolysaccharides inhibits the reaction [Propofol results in decreased expression of MMP2 mRNA] (PMID 35953652)
- Lipopolysaccharides results in increased expression of and results in increased activity of MMP2 protein (PMID 26497626)
- oxybutynin inhibits the reaction [Lipopolysaccharides results in increased expression of MMP2 mRNA] (PMID 38009396)
- oxybutynin inhibits the reaction [Lipopolysaccharides results in increased expression of MMP2 protein] (PMID 38009396)
- Resveratrol inhibits the reaction [Lipopolysaccharides results in increased expression of and results in increased activity of MMP2 protein] (PMID 26497626)
- Simvastatin inhibits the reaction [Lipopolysaccharides results in increased expression of MMP2 protein] (PMID 17038636)
- SMIM20 protein modified form inhibits the reaction [Lipopolysaccharides results in increased expression of MMP2 mRNA] (PMID 32017913)
- SMIM20 protein modified form inhibits the reaction [Lipopolysaccharides results in increased expression of MMP2 protein] (PMID 32017913)
- ubiquinone-O inhibits the reaction [[Lipopolysaccharides co-treated with Adenosine Triphosphate] results in increased expression of MMP2 mRNA] (PMID 36847822)
- S-(1,2-dichlorovinyl)cysteine inhibits the reaction [Lipopolysaccharides results in increased expression of MMP2-AS1 mRNA] (PMID 35811015)
- Acetylcysteine inhibits the reaction [Lipopolysaccharides results in increased expression of MMP3 protein] (PMID 34791735)
- Berberine inhibits the reaction [Lipopolysaccharides results in increased expression of MMP3 mRNA] (PMID 40010574)
- Berberine inhibits the reaction [Lipopolysaccharides results in increased expression of MMP3 protein] (PMID 40010574)
- dorsomorphin inhibits the reaction [Berberine inhibits the reaction [Lipopolysaccharides results in increased expression of MMP3 mRNA]] (PMID 40010574)
- dorsomorphin inhibits the reaction [Berberine inhibits the reaction [Lipopolysaccharides results in increased expression of MMP3 protein]] (PMID 40010574)
- Melitten inhibits the reaction [Lipopolysaccharides results in increased expression of MMP3 protein] (PMID 17303203)
- NLRP3 protein promotes the reaction [Lipopolysaccharides results in increased expression of MMP3 protein] (PMID 34791735)
- PRKAA1 protein promotes the reaction [Berberine inhibits the reaction [Lipopolysaccharides results in increased expression of MMP3 mRNA]] (PMID 40010574)
- PRKAA1 protein promotes the reaction [Berberine inhibits the reaction [Lipopolysaccharides results in increased expression of MMP3 protein]] (PMID 40010574)
- PRKAA2 protein promotes the reaction [Berberine inhibits the reaction [Lipopolysaccharides results in increased expression of MMP3 mRNA]] (PMID 40010574)
- PRKAA2 protein promotes the reaction [Berberine inhibits the reaction [Lipopolysaccharides results in increased expression of MMP3 protein]] (PMID 40010574)
- Quercetin inhibits the reaction [Lipopolysaccharides results in increased expression of MMP3 protein] (PMID 34791735)
- Quercetin inhibits the reaction [NLRP3 protein promotes the reaction [Lipopolysaccharides results in increased expression of MMP3 protein]] (PMID 34791735)
- Quercetin promotes the reaction [Acetylcysteine inhibits the reaction [Lipopolysaccharides results in increased expression of MMP3 protein]] (PMID 34791735)
- [S-(1,2-dichlorovinyl)cysteine affects the susceptibility to Lipopolysaccharides] which results in increased expression of MMP3 mRNA (PMID 35811015)
- Lipopolysaccharides promotes the reaction [Propofol results in increased expression of MMP7 mRNA] (PMID 35953652)
- phenethyl isothiocyanate inhibits the reaction [Lipopolysaccharides results in increased expression of MMP7 mRNA] (PMID 23724058)
- [S-(1,2-dichlorovinyl)cysteine affects the susceptibility to Lipopolysaccharides] which results in increased expression of MMP8 mRNA (PMID 35811015)
- [S-(1,2-dichlorovinyl)cysteine co-treated with Lipopolysaccharides] results in decreased expression of MMP8 mRNA (PMID 35811015)
- Simvastatin inhibits the reaction [Lipopolysaccharides results in increased expression of MMP8 mRNA] (PMID 18625914)
- AH 23848 inhibits the reaction [Lipopolysaccharides results in increased expression of MMP9 protein] (PMID 30269738)
- cordycepin inhibits the reaction [Lipopolysaccharides results in increased expression of MMP9 protein] (PMID 30269738)
- Fenofibrate inhibits the reaction [Lipopolysaccharides results in increased secretion of MMP9 protein] (PMID 21075133)
- [Lipopolysaccharides co-treated with Adenosine Triphosphate] results in increased expression of MMP9 mRNA (PMID 36847822)
- Lipopolysaccharides inhibits the reaction [Sevoflurane results in decreased expression of MMP9 mRNA] (PMID 35953652)
- N-2-(4-bromophenyl) ethyl caffeamide inhibits the reaction [Lipopolysaccharides results in increased expression of MMP9 protein] (PMID 20093109)
- oxybutynin inhibits the reaction [Lipopolysaccharides results in increased expression of MMP9 mRNA] (PMID 38009396)
- oxybutynin inhibits the reaction [Lipopolysaccharides results in increased expression of MMP9 protein] (PMID 38009396)
- perfluorooctanoic acid inhibits the reaction [Lipopolysaccharides results in increased secretion of MMP9 protein] (PMID 21075133)
- phenethyl isothiocyanate inhibits the reaction [Lipopolysaccharides results in increased expression of MMP9 mRNA] (PMID 23724058)
- PPARA protein affects the reaction [perfluorooctanoic acid inhibits the reaction [Lipopolysaccharides results in increased secretion of MMP9 protein]] (PMID 21075133)
- Resveratrol inhibits the reaction [Lipopolysaccharides results in increased expression of MMP9 protein] (PMID 26497626)
- Simvastatin inhibits the reaction [Lipopolysaccharides results in increased expression of MMP9 mRNA] (PMID 18625914)
- Simvastatin inhibits the reaction [Lipopolysaccharides results in increased expression of MMP9 protein] (PMID 17038636)
- SMIM20 protein modified form inhibits the reaction [Lipopolysaccharides results in increased expression of MMP9 mRNA] (PMID 32017913)
- SMIM20 protein modified form inhibits the reaction [Lipopolysaccharides results in increased expression of MMP9 protein] (PMID 32017913)
- ubiquinone-O inhibits the reaction [[Lipopolysaccharides co-treated with Adenosine Triphosphate] results in increased expression of MMP9 mRNA] (PMID 36847822)
- [S-(1,2-dichlorovinyl)cysteine affects the susceptibility to Lipopolysaccharides] which results in increased expression of MMRN2 mRNA (PMID 35811015)
- [S-(1,2-dichlorovinyl)cysteine co-treated with Lipopolysaccharides] results in decreased expression of MMRN2 mRNA (PMID 35811015)
- [S-(1,2-dichlorovinyl)cysteine affects the susceptibility to Lipopolysaccharides] which results in increased expression of MNDA mRNA (PMID 35811015)
- [S-(1,2-dichlorovinyl)cysteine co-treated with Lipopolysaccharides] results in decreased expression of MNDA mRNA (PMID 35811015)
- [S-(1,2-dichlorovinyl)cysteine affects the susceptibility to Lipopolysaccharides] which results in increased expression of MOB3C mRNA (PMID 35811015)
- [S-(1,2-dichlorovinyl)cysteine co-treated with Lipopolysaccharides] results in increased expression of MOB3C mRNA (PMID 35811015)
- [S-(1,2-dichlorovinyl)cysteine affects the susceptibility to Lipopolysaccharides] which results in increased expression of MORC1 mRNA (PMID 35811015)
- Simvastatin inhibits the reaction [Lipopolysaccharides results in increased expression of MPO protein] (PMID 17038636)
- [S-(1,2-dichlorovinyl)cysteine affects the susceptibility to Lipopolysaccharides] which results in increased expression of MPP3 mRNA (PMID 35811015)
- [S-(1,2-dichlorovinyl)cysteine affects the susceptibility to Lipopolysaccharides] which results in increased expression of MPPED1 mRNA (PMID 35811015)
- [S-(1,2-dichlorovinyl)cysteine co-treated with Lipopolysaccharides] results in decreased expression of MPPED1 mRNA (PMID 35811015)
- [S-(1,2-dichlorovinyl)cysteine affects the susceptibility to Lipopolysaccharides] which results in increased expression of MPZ mRNA (PMID 35811015)
- [S-(1,2-dichlorovinyl)cysteine affects the susceptibility to Lipopolysaccharides] which results in increased expression of MPZL1 mRNA (PMID 35811015)
- [Lipopolysaccharides co-treated with Resveratrol] results in decreased expression of MPZL2 mRNA (PMID 26667767)
- bardoxolone methyl inhibits the reaction [Lipopolysaccharides results in increased expression of MRC1 protein] (PMID 26918785)
- S-(1,2-dichlorovinyl)cysteine inhibits the reaction [Lipopolysaccharides results in increased expression of MREG mRNA] (PMID 35811015)
- [NAT10 protein affects the susceptibility to Lipopolysaccharides] which affects the expression of MRFAP1L1 mRNA (PMID 35877022)
- [S-(1,2-dichlorovinyl)cysteine affects the susceptibility to Lipopolysaccharides] which results in increased expression of MROCKI mRNA (PMID 35811015)
- [S-(1,2-dichlorovinyl)cysteine co-treated with Lipopolysaccharides] results in increased expression of MROH9 mRNA (PMID 35811015)
- [Acetaminophen co-treated with Lipopolysaccharides] results in increased expression of MRPL10 mRNA (PMID 31059760)
- [Acetaminophen co-treated with Lipopolysaccharides] results in decreased expression of MRPL11 mRNA (PMID 31059760)
- [Acetaminophen co-treated with Lipopolysaccharides] results in decreased expression of MRPL12 mRNA (PMID 31059760)
- [Acetaminophen co-treated with Lipopolysaccharides] results in decreased expression of MRPL13 mRNA (PMID 31059760)
- [Acetaminophen co-treated with Lipopolysaccharides] results in decreased expression of MRPL14 mRNA (PMID 31059760)
- [Acetaminophen co-treated with Lipopolysaccharides] results in decreased expression of MRPL16 mRNA (PMID 31059760)
- [Acetaminophen co-treated with Lipopolysaccharides] affects the expression of MRPL17 mRNA (PMID 31059760)
- [Acetaminophen co-treated with Lipopolysaccharides] results in decreased expression of MRPL20 mRNA (PMID 31059760)
- [Acetaminophen co-treated with Lipopolysaccharides] results in decreased expression of MRPL21 mRNA (PMID 31059760)
- [Acetaminophen co-treated with Lipopolysaccharides] results in decreased expression of MRPL23 mRNA (PMID 31059760)
- [Acetaminophen co-treated with Lipopolysaccharides] results in decreased expression of MRPL24 mRNA (PMID 31059760)
- [Acetaminophen co-treated with Lipopolysaccharides] results in increased expression of MRPL30 mRNA (PMID 31059760)
- [Acetaminophen co-treated with Lipopolysaccharides] results in decreased expression of MRPL32 mRNA (PMID 31059760)
- [Acetaminophen co-treated with Lipopolysaccharides] results in decreased expression of MRPL33 mRNA (PMID 31059760)
- [Acetaminophen co-treated with Lipopolysaccharides] results in decreased expression of MRPL34 mRNA (PMID 31059760)
- [Acetaminophen co-treated with Lipopolysaccharides] results in decreased expression of MRPL36 mRNA (PMID 31059760)
- [Acetaminophen co-treated with Lipopolysaccharides] results in decreased expression of MRPL37 mRNA (PMID 31059760)
- [Acetaminophen co-treated with Lipopolysaccharides] results in decreased expression of MRPL39 mRNA (PMID 31059760)
- [Acetaminophen co-treated with Lipopolysaccharides] results in decreased expression of MRPL4 mRNA (PMID 31059760)
- [Acetaminophen co-treated with Lipopolysaccharides] results in decreased expression of MRPL40 mRNA (PMID 31059760)
- [Acetaminophen co-treated with Lipopolysaccharides] results in decreased expression of MRPL41 mRNA (PMID 31059760)
- [Acetaminophen co-treated with Lipopolysaccharides] results in decreased expression of MRPL43 mRNA (PMID 31059760)
- [Acetaminophen co-treated with Lipopolysaccharides] results in decreased expression of MRPL45 mRNA (PMID 31059760)
- [Acetaminophen co-treated with Lipopolysaccharides] results in decreased expression of MRPL46 mRNA (PMID 31059760)
- [Acetaminophen co-treated with Lipopolysaccharides] results in decreased expression of MRPL47 mRNA (PMID 31059760)
- [Acetaminophen co-treated with Lipopolysaccharides] results in decreased expression of MRPL51 mRNA (PMID 31059760)
- [Acetaminophen co-treated with Lipopolysaccharides] results in decreased expression of MRPL52 mRNA (PMID 31059760)
- [Acetaminophen co-treated with Lipopolysaccharides] results in decreased expression of MRPL53 mRNA (PMID 31059760)
- [Acetaminophen co-treated with Lipopolysaccharides] results in decreased expression of MRPL54 mRNA (PMID 31059760)
- [Acetaminophen co-treated with Lipopolysaccharides] results in increased expression of MRPS10 mRNA (PMID 31059760)
- [Acetaminophen co-treated with Lipopolysaccharides] results in decreased expression of MRPS12 mRNA (PMID 31059760)
- [Acetaminophen co-treated with Lipopolysaccharides] results in increased expression of MRPS14 mRNA (PMID 31059760)
- [Acetaminophen co-treated with Lipopolysaccharides] results in decreased expression of MRPS15 mRNA (PMID 31059760)
- [S-(1,2-dichlorovinyl)cysteine affects the susceptibility to Lipopolysaccharides] which results in increased expression of MRPS15P1 mRNA (PMID 35811015)
- [S-(1,2-dichlorovinyl)cysteine co-treated with Lipopolysaccharides] results in increased expression of MRPS15P1 mRNA (PMID 35811015)
- [Acetaminophen co-treated with Lipopolysaccharides] results in increased expression of MRPS16 mRNA (PMID 31059760)
- [Acetaminophen co-treated with Lipopolysaccharides] results in decreased expression of MRPS18A mRNA (PMID 31059760)
- [Acetaminophen co-treated with Lipopolysaccharides] results in decreased expression of MRPS18B mRNA (PMID 31059760)
- [Acetaminophen co-treated with Lipopolysaccharides] results in decreased expression of MRPS18C mRNA (PMID 31059760)
- [Acetaminophen co-treated with Lipopolysaccharides] results in decreased expression of MRPS21 mRNA (PMID 31059760)
- [Acetaminophen co-treated with Lipopolysaccharides] results in decreased expression of MRPS22 mRNA (PMID 31059760)
- [Acetaminophen co-treated with Lipopolysaccharides] results in decreased expression of MRPS23 mRNA (PMID 31059760)
- [Acetaminophen co-treated with Lipopolysaccharides] results in decreased expression of MRPS24 mRNA (PMID 31059760)
- [S-(1,2-dichlorovinyl)cysteine affects the susceptibility to Lipopolysaccharides] which results in increased expression of MRPS24 mRNA (PMID 35811015)
- [S-(1,2-dichlorovinyl)cysteine co-treated with Lipopolysaccharides] results in increased expression of MRPS24 mRNA (PMID 35811015)
- [Acetaminophen co-treated with Lipopolysaccharides] results in decreased expression of MRPS27 mRNA (PMID 31059760)
- [Acetaminophen co-treated with Lipopolysaccharides] results in increased expression of MRPS31 mRNA (PMID 31059760)
- [Acetaminophen co-treated with Lipopolysaccharides] results in decreased expression of MRPS33 mRNA (PMID 31059760)
- [Acetaminophen co-treated with Lipopolysaccharides] results in decreased expression of MRPS34 mRNA (PMID 31059760)
- [Acetaminophen co-treated with Lipopolysaccharides] results in decreased expression of MRPS35 mRNA (PMID 31059760)
- [Acetaminophen co-treated with Lipopolysaccharides] results in increased expression of MRPS6 mRNA (PMID 31059760)
- [Acetaminophen co-treated with Lipopolysaccharides] results in decreased expression of MRPS7 mRNA (PMID 31059760)
- S-(1,2-dichlorovinyl)cysteine inhibits the reaction [Lipopolysaccharides results in decreased expression of MRVI1 mRNA] (PMID 35811015)
- [S-(1,2-dichlorovinyl)cysteine affects the susceptibility to Lipopolysaccharides] which results in increased expression of MS4A2 mRNA (PMID 35811015)
- [S-(1,2-dichlorovinyl)cysteine co-treated with Lipopolysaccharides] results in increased expression of MS4A2 mRNA (PMID 35811015)
- [S-(1,2-dichlorovinyl)cysteine co-treated with Lipopolysaccharides] results in decreased expression of MS4A6A mRNA (PMID 35811015)
- [S-(1,2-dichlorovinyl)cysteine affects the susceptibility to Lipopolysaccharides] which results in increased expression of MSC mRNA (PMID 35811015)
- [S-(1,2-dichlorovinyl)cysteine co-treated with Lipopolysaccharides] results in increased expression of MSC mRNA (PMID 35811015)
- [S-(1,2-dichlorovinyl)cysteine affects the susceptibility to Lipopolysaccharides] which results in increased expression of MSH2 mRNA (PMID 35811015)
- [S-(1,2-dichlorovinyl)cysteine co-treated with Lipopolysaccharides] results in increased expression of MSH4 mRNA (PMID 35811015)
- Plant Extracts affects the reaction [Lipopolysaccharides affects the expression of MSR1 mRNA] (PMID 28070326)
- Plant Extracts affects the reaction [Lipopolysaccharides affects the expression of MT1E mRNA] (PMID 28070326)
- [S-(1,2-dichlorovinyl)cysteine affects the susceptibility to Lipopolysaccharides] which results in increased expression of MT1E mRNA (PMID 35811015)
- Plant Extracts affects the reaction [Lipopolysaccharides affects the expression of MT1F mRNA] (PMID 28070326)
- S-(1,2-dichlorovinyl)cysteine inhibits the reaction [Lipopolysaccharides results in increased expression of MT1M mRNA] (PMID 35811015)
- [Lipopolysaccharides co-treated with Resveratrol] results in increased expression of MT1X mRNA (PMID 26667767)
- Cadmium Chloride inhibits the reaction [Lipopolysaccharides results in increased expression of MT2A mRNA] (PMID 9138684)
- Mercuric Chloride inhibits the reaction [Lipopolysaccharides results in increased expression of MT2A mRNA] (PMID 9138684)
- [NAT10 protein affects the susceptibility to Lipopolysaccharides] which affects the expression of MT2A mRNA (PMID 35877022)
- S-(1,2-dichlorovinyl)cysteine inhibits the reaction [Lipopolysaccharides results in increased expression of MT2A mRNA] (PMID 35811015)
- zinc chloride inhibits the reaction [Lipopolysaccharides results in increased expression of MT2A mRNA] (PMID 9138684)
- Lipopolysaccharides promotes the reaction [Sevoflurane results in increased expression of MTA1 mRNA] (PMID 35953652)
- [NAT10 protein affects the susceptibility to Lipopolysaccharides] which affects the expression of MTCH1 mRNA (PMID 35877022)
- [S-(1,2-dichlorovinyl)cysteine affects the susceptibility to Lipopolysaccharides] which results in increased expression of MTCO1P4 mRNA (PMID 35811015)
- [Acetaminophen co-treated with Lipopolysaccharides] results in increased expression of MTERF3 mRNA (PMID 31059760)
- [S-(1,2-dichlorovinyl)cysteine affects the susceptibility to Lipopolysaccharides] which results in increased expression of MTND1P11 mRNA (PMID 35811015)
- [NAT10 protein affects the susceptibility to Lipopolysaccharides] which affects the expression of MTND2P28 mRNA (PMID 35877022)
- 2-(4-morpholinyl)-8-phenyl-4H-1-benzopyran-4-one inhibits the reaction [Lipopolysaccharides results in increased phosphorylation of MTOR protein] (PMID 34978009)
- 2-(4-morpholinyl)-8-phenyl-4H-1-benzopyran-4-one promotes the reaction [Lipopolysaccharides results in decreased expression of MTOR mRNA] (PMID 34978009)
- 4-phenylbutyric acid inhibits the reaction [Lipopolysaccharides results in decreased phosphorylation of MTOR protein] (PMID 28245985)
- Amino Acids, Peptides, and Proteins inhibits the reaction [Lipopolysaccharides results in increased phosphorylation of MTOR protein] (PMID 22003094)
- idelalisib inhibits the reaction [Lipopolysaccharides results in increased phosphorylation of MTOR protein] (PMID 34978009)
- [NAT10 protein affects the susceptibility to Lipopolysaccharides] which affects the expression of MT-RNR1 mRNA (PMID 35877022)
- [NAT10 protein affects the susceptibility to Lipopolysaccharides] which affects the expression of MT-RNR2 mRNA (PMID 35877022)
- [S-(1,2-dichlorovinyl)cysteine affects the susceptibility to Lipopolysaccharides] which results in increased expression of MTTP mRNA (PMID 35811015)
- [S-(1,2-dichlorovinyl)cysteine co-treated with Lipopolysaccharides] results in increased expression of MTTP mRNA (PMID 35811015)
- [Lipopolysaccharides co-treated with Resveratrol] results in decreased expression of MTUS1 mRNA (PMID 26667767)
- [S-(1,2-dichlorovinyl)cysteine affects the susceptibility to Lipopolysaccharides] which results in increased expression of MTUS1 mRNA (PMID 35811015)
- [S-(1,2-dichlorovinyl)cysteine co-treated with Lipopolysaccharides] results in decreased expression of MTUS1 mRNA (PMID 35811015)
- [S-(1,2-dichlorovinyl)cysteine affects the susceptibility to Lipopolysaccharides] which results in increased expression of MUC13 mRNA (PMID 35811015)
- [S-(1,2-dichlorovinyl)cysteine co-treated with Lipopolysaccharides] results in increased expression of MUC19 mRNA (PMID 35811015)
- Eucalyptol inhibits the reaction [Lipopolysaccharides results in increased expression of MUC2 mRNA] (PMID 26207629)
- atractylodin inhibits the reaction [Lipopolysaccharides results in increased expression of MUC5AC mRNA] (PMID 34152691)
- atractylodin inhibits the reaction [Lipopolysaccharides results in increased secretion of MUC5AC protein] (PMID 34152691)
- atractylodin promotes the reaction [pyrrolidine dithiocarbamic acid inhibits the reaction [Lipopolysaccharides results in increased expression of MUC5AC mRNA]] (PMID 34152691)
- atractylodin promotes the reaction [pyrrolidine dithiocarbamic acid inhibits the reaction [Lipopolysaccharides results in increased secretion of MUC5AC protein]] (PMID 34152691)
- euxanthone inhibits the reaction [Lipopolysaccharides results in increased secretion of MUC5AC protein] (PMID 34655103)
- lixisenatide inhibits the reaction [Lipopolysaccharides results in increased expression of MUC5AC mRNA] (PMID 38229325)
- lixisenatide inhibits the reaction [Lipopolysaccharides results in increased expression of MUC5AC protein] (PMID 38229325)
- NFE2L2 protein affects the reaction [lixisenatide inhibits the reaction [Lipopolysaccharides results in increased expression of MUC5AC mRNA]] (PMID 38229325)
- NFE2L2 protein affects the reaction [lixisenatide inhibits the reaction [Lipopolysaccharides results in increased expression of MUC5AC protein]] (PMID 38229325)
- PI3 protein inhibits the reaction [Lipopolysaccharides results in increased expression of MUC5AC mRNA] (PMID 21419012)
- PI3 protein inhibits the reaction [Lipopolysaccharides results in increased expression of MUC5AC protein] (PMID 21419012)
- pyrrolidine dithiocarbamic acid inhibits the reaction [Lipopolysaccharides results in increased expression of MUC5AC mRNA] (PMID 34152691)
- pyrrolidine dithiocarbamic acid inhibits the reaction [Lipopolysaccharides results in increased secretion of MUC5AC protein] (PMID 34152691)
- pyrrolidine dithiocarbamic acid promotes the reaction [atractylodin inhibits the reaction [Lipopolysaccharides results in increased expression of MUC5AC mRNA]] (PMID 34152691)
- pyrrolidine dithiocarbamic acid promotes the reaction [atractylodin inhibits the reaction [Lipopolysaccharides results in increased secretion of MUC5AC protein]] (PMID 34152691)
- [S-(1,2-dichlorovinyl)cysteine affects the susceptibility to Lipopolysaccharides] which results in increased expression of MUC5AC mRNA (PMID 35811015)
- Tobramycin inhibits the reaction [Lipopolysaccharides results in increased expression of MUC5AC mRNA] (PMID 21414310)
- Tobramycin inhibits the reaction [Lipopolysaccharides results in increased secretion of MUC5AC protein] (PMID 21414310)
- [S-(1,2-dichlorovinyl)cysteine co-treated with Lipopolysaccharides] results in decreased expression of MVB12B mRNA (PMID 35811015)
- Farnesol inhibits the reaction [MVK gene mutant form results in increased susceptibility to Lipopolysaccharides] (PMID 20304105)
- geraniol inhibits the reaction [MVK gene mutant form results in increased susceptibility to Lipopolysaccharides] (PMID 20304105)
- geranylgeraniol inhibits the reaction [MVK gene mutant form results in increased susceptibility to Lipopolysaccharides] (PMID 20304105)
- Menthol inhibits the reaction [MVK gene mutant form results in increased susceptibility to Lipopolysaccharides] (PMID 20304105)
- MVK gene mutant form results in increased susceptibility to Lipopolysaccharides (PMID 20304105)
- Plant Extracts affects the reaction [Lipopolysaccharides affects the expression of MX1 mRNA] (PMID 28070326)
- [S-(1,2-dichlorovinyl)cysteine co-treated with Lipopolysaccharides] results in increased expression of MX1 mRNA (PMID 35811015)
- S-(1,2-dichlorovinyl)cysteine inhibits the reaction [Lipopolysaccharides results in increased expression of MX1 mRNA] (PMID 35811015)
- Plant Extracts affects the reaction [Lipopolysaccharides affects the expression of MX2 mRNA] (PMID 28070326)
- S-(1,2-dichlorovinyl)cysteine inhibits the reaction [Lipopolysaccharides results in increased expression of MX2 mRNA] (PMID 35811015)
- [S-(1,2-dichlorovinyl)cysteine co-treated with Lipopolysaccharides] results in increased expression of MXD1 mRNA (PMID 35811015)
- [NAT10 protein affects the susceptibility to Lipopolysaccharides] which affects the expression of MYADM mRNA (PMID 35877022)
- [S-(1,2-dichlorovinyl)cysteine affects the susceptibility to Lipopolysaccharides] which results in increased expression of MYB mRNA (PMID 35811015)
- [S-(1,2-dichlorovinyl)cysteine affects the susceptibility to Lipopolysaccharides] which results in increased expression of MYBPC1 mRNA (PMID 35811015)
- [S-(1,2-dichlorovinyl)cysteine co-treated with Lipopolysaccharides] results in increased expression of MYBPC1 mRNA (PMID 35811015)
- S-(1,2-dichlorovinyl)cysteine inhibits the reaction [Lipopolysaccharides results in decreased expression of MYBPH mRNA] (PMID 35811015)
- [NAT10 protein affects the susceptibility to Lipopolysaccharides] which affects the expression of MYC mRNA (PMID 35877022)
- [S-(1,2-dichlorovinyl)cysteine affects the susceptibility to Lipopolysaccharides] which results in increased expression of MYC mRNA (PMID 35811015)
- [S-(1,2-dichlorovinyl)cysteine co-treated with Lipopolysaccharides] results in decreased expression of MYCL mRNA (PMID 35811015)
- 3-hydro-2,2,5,6-tetramethylpyrazine inhibits the reaction [Lipopolysaccharides results in increased expression of MYD88 protein] (PMID 32612008)
- Acetylcysteine inhibits the reaction [Acrolein promotes the reaction [Lipopolysaccharides results in increased expression of MYD88 protein]] (PMID 36055550)
- Acetylcysteine inhibits the reaction [Lipopolysaccharides promotes the reaction [Acrolein results in increased expression of MYD88 protein]] (PMID 36055550)
- Acrolein promotes the reaction [Lipopolysaccharides results in increased expression of MYD88 protein] (PMID 36055550)
- Apigenin analog inhibits the reaction [Acrolein promotes the reaction [Lipopolysaccharides results in increased expression of MYD88 protein]] (PMID 36055550)
- Apigenin analog inhibits the reaction [Lipopolysaccharides promotes the reaction [Acrolein results in increased expression of MYD88 protein]] (PMID 36055550)
- Apigenin inhibits the reaction [Acrolein promotes the reaction [Lipopolysaccharides results in increased expression of MYD88 protein]] (PMID 36055550)
- Apigenin inhibits the reaction [Lipopolysaccharides promotes the reaction [Acrolein results in increased expression of MYD88 protein]] (PMID 36055550)
- Apigenin inhibits the reaction [Lipopolysaccharides results in increased expression of MYD88 protein] (PMID 36350155)
- Cholesterol, HDL inhibits the reaction [Lipopolysaccharides results in increased expression of MYD88 mRNA] (PMID 20972769)
- [CRT 0066101 co-treated with Lipopolysaccharides] results in decreased expression of MYD88 protein (PMID 37182445)
- euxanthone inhibits the reaction [Lipopolysaccharides results in increased expression of MYD88 protein] (PMID 34655103)
- Lipopolysaccharides promotes the reaction [Acrolein results in increased expression of MYD88 protein] (PMID 36055550)
- SMIM20 protein modified form inhibits the reaction [Lipopolysaccharides results in increased expression of MYD88 mRNA] (PMID 32017913)
- SMIM20 protein modified form inhibits the reaction [Lipopolysaccharides results in increased expression of MYD88 protein] (PMID 32017913)
- ST2825 inhibits the reaction [Acrolein promotes the reaction [Lipopolysaccharides results in increased expression of MYD88 protein]] (PMID 36055550)
- ST2825 inhibits the reaction [Lipopolysaccharides promotes the reaction [Acrolein results in increased expression of MYD88 protein]] (PMID 36055550)
- TLR4 protein inhibits the reaction [Apigenin inhibits the reaction [Lipopolysaccharides results in increased expression of MYD88 protein]] (PMID 36350155)
- [NAT10 protein affects the susceptibility to Lipopolysaccharides] which affects the expression of MYEOV mRNA (PMID 35877022)
- [S-(1,2-dichlorovinyl)cysteine affects the susceptibility to Lipopolysaccharides] which results in increased expression of MYH11 mRNA (PMID 35811015)
- [NAT10 protein affects the susceptibility to Lipopolysaccharides] which affects the expression of MYH9 mRNA (PMID 35877022)
- Amifostine inhibits the reaction [Lipopolysaccharides results in increased phosphorylation of MYL2 protein] (PMID 19010997)
- ML 7 inhibits the reaction [Lipopolysaccharides results in increased phosphorylation of MYL9 protein] (PMID 15863634)
- [S-(1,2-dichlorovinyl)cysteine co-treated with Lipopolysaccharides] results in decreased expression of MYLK mRNA (PMID 35811015)
